Pathway: tricarboxylic acid cycle
Organism: Bacillus cereus (strain G9842)

Class: Carbohydrate metabolism

Sub-pathway: oxaloacetate from (S)-malate (quinone route)
Step 1 of 1: Probable malate:quinone oxidoreductase, gene mqo (BCG9842_B2267), UniProt B7ILI6, EC 1.1.5.4
  (S)-malate + a quinone = a quinol + oxaloacetate [RHEA:46012]
  Cofactors: FAD
  Evidence for the pathway: by sequence model

Sub-pathway: succinate from succinyl-CoA (ligase route)
Step 1 of 1: Succinate--CoA ligase [ADP-forming] subunit beta, gene sucC (BCG9842_B1309), UniProt B7IUJ5, EC 6.2.1.5
  succinyl-CoA + ADP + phosphate => succinate + ATP + CoA [RHEA:17661]
  succinyl-CoA + GDP + phosphate => GTP + succinate + CoA [RHEA:22120]
  Cofactors: Mg(2+)
  Function: Succinyl-CoA synthetase functions in the citric acid cycle (TCA), coupling the hydrolysis of succinyl-CoA to the synthesis of either ATP or GTP and thus represents the only step of substrate-level phosphorylation in the TCA. The beta subunit provides nucleotide specificity of the enzyme and binds the substrate succinate, while the binding sites for coenzyme A and phosphate are found in the alpha subunit.
  Evidence for the pathway: by sequence model
